Curated chemical-gene interactions, Comparative Toxicogenomics Database
Organism: Bubo

The compound results in decreased activity of protein:
- ALAD (PMID 25569843)

Compound: Lead (MeSH D007854)
